# Rigosertib (USAN)
KEGG drug D10154

## Properties
  Formula: C21H25NO8S
  Exact mass: 451.1301
  Mol weight: 451.49

## Efficacy
  Antineoplastic, Polo-like kinase inhibitor

## Targets
  PLK1
  phosphatidylinositol 3-kinases

## Pathways of the targets
  Cell cycle (hsa04110)

## Classification
  Target-based classification of drugs > Protein kinases > Serine/threonine kinases > Other > PLK1

## Comment
  Chemical structure group: DG01416

## Cross-references
  CAS: 592542-59-1
  PubChem: 135626872
  ChEBI: 145417
  PDB-CCD: 6FS[PDBj]
  LigandBox: D10154
